Relations of Homo sapiens ITPK1 in Comparative Toxicogenomics Database, through Pathway Commons
Gene-to-gene relations here were derived automatically, often by joining two papers through a shared chemical. They need not mean that one gene acts on the other.

ITPK1 changes the state of BID [PMID 12925536]; CASP3 [PMID 12925536]; CASP8 [PMID 12925536]; PARP1 [PMID 12925536]; PTK2 [PMID 12925536].
ITPK1 has its expression controlled by INS [PMID 28628672].
ITPK1 is affected by 14-Deoxy-11,12-didehydroandrographolide [PMID 22101062]; 17beta-estradiol [PMID 16474171, 23019147]; 2,3,7,8-tetrachlorodibenzodioxine [PMID 17555868, 20106945, 21570461, 21632981, 22298810, 33387578]; 3-isobutyl-1-methyl-7H-xanthine [PMID 28628672]; 4,4'-sulfonyldiphenol [PMID 28628672, 31601247]; Aflatoxin B2 alpha [PMID 30157460]; aflatoxin B1 [PMID 30157460]; all-trans-retinoic acid [PMID 33167477]; aristolochic acid A [PMID 33212167]; atrazine [PMID 22378314]; benzo[a]pyrene [PMID 20064835, 27901495, 30157460]; benzo[a]pyrene diol epoxide I [PMID 26238291]; benzo[e]pyrene [PMID 30157460]; bisphenol A [PMID 16474171, 31601247]; bisphenol F [PMID 31601247]; cyclosporin A [PMID 20106945]; dexamethasone [PMID 28628672]; dicrotophos [PMID 28302478]; diethylstilbestrol [PMID 19371625]; doxorubicin [PMID 29803840]; fulvestrant [PMID 31601247]; genistein [PMID 16474171]; indometacin [PMID 28628672]; lead(0) [PMID 28903495]; methapyrilene [PMID 30157460].
ITPK1 is affected by pinostrobin [PMID 37777166]; polychlorobiphenyl [PMID 16474171]; potassium chromate [PMID 22714537]; temozolomide [PMID 31758290]; trichostatin A [PMID 28542535]; tunicamycin [PMID 22378314]; valproic acid [PMID 20546886, 21427059, 23179753]; zearalenone [PMID 19371625].